two-component response regulator, ParR (parR, PA1799)

Organism: Pseudomonas aeruginosa PAO1
Location: Cytoplasmic
General function: positive regulation of phospholipid biosynthetic process, phosphorelay signal transduction system, regulation of transcription, DNA-templated
Specific function: phosphorelay response regulator activity, DNA binding

Gene Ontology
Function: phosphorelay response regulator activity; DNA binding
Process: positive regulation of phospholipid biosynthetic process; phosphorelay signal transduction system; regulation of transcription, DNA-templated